2-iodo-N(6)-methyl-(N)-methanocarba-2'-deoxyadenosine-3',5'-bisphosphate
Mus musculus, Comparative Toxicogenomics Database, MeSH C495475

Effects on cell and tissue processes:
- 2-iodo-N(6)-methyl-(N)-methanocarba-2'-deoxyadenosine-3',5'-bisphosphate inhibits the reaction [TAC1 protein modified form results in increased positive regulation of cytosolic calcium ion concentration], in Myenteric Plexus, Neuroglia (PMID 30116771)
